# Alpha-enolase (gene ENO1, UniProt Q9XSJ4, HMDBP13102); also called 2-phospho-D-glycerate hydro-lyase, Enolase 1, HAP47, Non-neural enolase, Phosphopyruvate hydratase, NNE

Organism: Bos taurus
EC: 4.2.1.11
Specific function: Glycolytic enzyme the catalyzes the conversion of 2-phosphoglycerate to phosphoenolpyruvate (By similarity). In addition to glycolysis, involved in various processes such as growth control, hypoxia tolerance and allergic responses (PubMed:7499243). May also function in the intravascular and pericellular fibrinolytic system due to its ability to serve as a receptor and activator of plasminogen on the cell surface of several cell-types such as leukocytes and neurons (By similarity). Stimulates immunoglobulin production (By similarity).
Domains: Enolase_C (PF00113), Enolase_N (PF03952)

## Reactions
reaction R00658 (experimental data)

## Pathways
Biosynthesis of amino acids (map01230); Carbon metabolism (map01200); glycolysis; Glycolysis / Gluconeogenesis (map00010); HIF-1 signaling pathway (map04066); RNA degradation (map03018)

## Gene Ontology
Biological process: glycolysis; canonical glycolysis; regulation of vacuole fusion, non-autophagic
Cellular component: cytoplasm; plasma membrane; phosphopyruvate hydratase complex
Molecular function: magnesium ion binding; phosphopyruvate hydratase activity

## References
PMID 7499243